Reaction: H2O + Oxidized thioredoxin + dCTP <-> CTP + Reduced thioredoxin (SABIO-RK)

Euglena gracilis: ribonucleoside-triphosphate reductase (EC 1.17.4.2), rnr (Q2PDF6). Source: Ribonucleotide reductase from Euglena gracilis. A 5'-deoxyadenoslycobalamin-dependent enzyme (PMID 4210502).
  - Reduced thioredoxin + CTP => Oxidized thioredoxin + H2O + dCTP; activated by dATP; pH 8.1, 37 °C; Km(CTP) 9e-05 M, Vmax 7.778e-07 mol s^-1 g^-1, concentration(CTP) 0 to 0.00046 M, concentration(unknown compound) 0.4 mg/ml, concentration(dATP) 2e-06 M
  - CTP + Reduced thioredoxin => H2O + Oxidized thioredoxin + dCTP; inhibited by dTTP; rate law Inhibition; pH 8.1, 37 °C; concentration(CTP) 0 to 0.00046 M, concentration(dTTP) 2e-06 M, Km(CTP) 0.00015 M, Vmax 2.778e-07 mol s^-1 g^-1, concentration(unknown compound) 0.4 mg/ml
Lactobacillus leichmannii: ribonucleoside-triphosphate reductase (EC 1.17.4.2), rtpR (Q59490). Source: Cobamides and ribonucleotide reduction. V. A kinetic study of the ribonucleoside triphosphate reductase of Lactobacillus leichmannii (PMID 4381877).
  - CTP + Reduced thioredoxin => dCTP + H2O + Oxidized thioredoxin; cofactor Coenzyme B12; rate law Michaelis-Menten; pH 7.5, 37 °C; Km(Coenzyme B12) 5.5e-06 M, concentration(CTP) 0.002 M
  - CTP + Reduced thioredoxin => H2O + dCTP + Oxidized thioredoxin; cofactor Coenzyme B12; rate law Michaelis-Menten; pH 7.5, 37 °C; concentration(CTP) 0.0004 to 0.004 M, concentration(Coenzyme B12) 4e-05 M, Km(CTP) 0.00036 M
  - CTP + Reduced thioredoxin => Oxidized thioredoxin + H2O + dCTP; activated by dATP; cofactor Coenzyme B12; rate law Michaelis-Menten; pH 7.5, 37 °C; concentration(Coenzyme B12) 4e-06 M, concentration(unknown compound) 0.032 mg/ml, concentration(Reduced thioredoxin) 1.3e-05 M, concentration(CTP) 0.0002 to 0.01 M, Km(CTP) 0.00013 M, concentration(dATP) 0.001 M
  - CTP + Reduced thioredoxin => Oxidized thioredoxin + H2O + dCTP; activated by dATP; cofactor Coenzyme B12; rate law Activation; pH 7.5, 37 °C; concentration(dATP) 0.001 M, concentration(CTP) 0.002 M, Km(Coenzyme B12) 3e-07 M
  - Reduced thioredoxin + CTP => Oxidized thioredoxin + dCTP + H2O; activated by dATP; cofactor Coenzyme B12; rate law Michaelis-Menten; pH 7.5, 37 °C; concentration(dATP) 0.001 M, concentration(CTP) 0.001 M, concentration(Reduced thioredoxin) 8e-06 M, concentration(Coenzyme B12) 2e-07 to 2e-06 M, concentration(unknown compound) 0.03 mg/ml, Km(Coenzyme B12) 3e-07 M
  - CTP + Reduced thioredoxin => Oxidized thioredoxin + H2O + dCTP; activated by dATP; cofactor Coenzyme B12; rate law Michaelis-Menten; pH 7.5, 37 °C; concentration(Coenzyme B12) 2e-07 to 2e-06 M, concentration(CTP) 0.0001 M, Km(Coenzyme B12) 4.5e-07 M, concentration(dATP) 0.001 M, concentration(unknown compound) 0.03 mg/ml, concentration(Reduced thioredoxin) 8e-06 M
Lactococcus lactis subsp. cremoris: ribonucleoside-triphosphate reductase (EC 1.17.4.2), nrdD (Q9ZAX6), Q9ZAX5, Q9ZAX5. Source: The anaerobic (class III) ribonucleotide reductase from Lactococcus lactis. Catalytic properties and allosteric regulation of the pure enzyme system (PMID 10644700).
  - Reduced thioredoxin + CTP => Oxidized thioredoxin + dCTP + H2O; activated by ATP
Lactococcus lactis subsp. cremoris: ribonucleoside-triphosphate reductase (EC 1.17.4.2), nrdD (Q9ZAX6), Q9ZAX5, nrdD (Q9ZAX6). Source: The anaerobic (class III) ribonucleotide reductase from Lactococcus lactis. Catalytic properties and allosteric regulation of the pure enzyme system (PMID 10644700).
  - Reduced thioredoxin + CTP => dCTP + H2O + Oxidized thioredoxin; activated by ATP, dATP
  - Reduced thioredoxin + CTP => Oxidized thioredoxin + dCTP + H2O; activated by ATP, dGTP